Caption: The mechanism by which ginseng prevents disease via regulation of the endocrine and immune systems. Ginseng regulates the hypothalamic–pituitary–adrenal (HPA) axis. Ginseng thus prevents various diseases by ameliorating tissue injury and immune cell death, while modulating immune cells in order to limit inflammatory responses. The HPA axis is the major pathway regulating the immune response to stress; this is initiated by hypothalamic secretion of corticotrophin-releasing hormone (CRH) and secretion of arginine vasopressin (AVP) from the pituitary gland. CRH stimulates the pituitary gland to release adrenocorticotropic hormone (ACTH) into the bloodstream. ACTH in turn triggers the release of glucocorticoids, such as cortisol, from the adrenal cortex. In the event of severe stress-induced dysfunction of the HPA axis, endocrine homeostasis is disturbed; this can predispose the patient to a number of diseases. Patients with depression and anxiety exhibit increased production of HPA hormones, including CRH and AVP, as compared to healthy individuals . Additionally, glucocorticoids and norepinephrine modulate proinflammatory cytokine production by immune cells. Consequently, chronic and severe stress causes immune dysfunction, which in turn can lead to various diseases . It is well known that glucocorticoids suppress immune function during acute stress, thus increasing susceptibility to disease. However, should the stress become chronic, receptors become resistant to glucocorticoids and can no longer downregulate inflammatory processes . IL, interleukin; TNF-α, tumor necrosis factor alpha.
Paper: Effects of ginseng on stress-related depression, anxiety, and the hypothalamic–pituitary–adrenal axis. Seungyeop Lee, et al. J Ginseng Res. 2017 Oct;41(4):589-594. PMC5628357, F1
Pathway figure: The mechanism by which ginseng prevents disease via regulation of the endocrine and immune systems
